Pathway figure: Involvement of exosomes in peritoneal dissemination
Paper: Exosome-mediated peritoneal dissemination in gastric cancer and its clinical applications. Kai-Bo Chen, et al. Biomed Rep. 2018 Jun;8(6):503-509. PMC5954603, F1
Possible Homo sapiens genes, matched automatically to the figure's text: FN1, CD44, LAMC1, EGFR

Caption: Involvement of exosomes in peritoneal dissemination. Exosome-dependent molecular transfer or signaling pathway activation is crucial in the four stages of peritoneal dissemination of gastric cancer: Exfoliation, survival, adhesion and invasion, and angiogenesis (dotted line box indicates lack of evidence). EMT, epithelial to mesenchymal transition; HIF-1α, hypoxia inducible factor-1α; FN1, fibronectin 1; LAMC1, laminin γ1; CD44, cluster of differentiation 44; MMT, mesothelial-to-mesenchymal transition; EGFR, epidermal growth factor receptor.
